Relations of Homo sapiens B3GALNT2P1 in Comparative Toxicogenomics Database, through Pathway Commons

B3GALNT2P1 is affected by S-(1,2-dichlorovinyl)-L-cysteine [PMID 35811015]; lipopolysaccharide [PMID 35811015].